Pathway figure: Ferroptosis mechanism of retinal ganglion cell (RGC) death in glaucoma
Paper: Ferroptosis and retinal ganglion cell death in glaucoma: Mechanisms and therapeutic approaches. Minggao Qin, et al. J Pharm Anal. 2026 Jan;16(1). PMC12856606, F2
Possible Homo sapiens genes, matched automatically to the figure's text: TF, STEAP3, NCOA4, GPX4, GSR, SLC3A2, MFN2, MFN1, TNF, SLC7A11

Caption: The ferroptosis mechanism of retinal ganglion cell (RGC) death in glaucoma. The accumulation of Fe2+ occurs because extracellular ferric ions are taken up through the transferrin (TF) receptor (TFR), reduced to Fe2+ by six-transmembrane epithelial antigen of the prostate 3 (STEAP3), and then transported into the cytoplasm via divalent metal transporter 1 (DMT1). Iron autophagy protein nuclear receptor co-activator 4 (NCOA4) releases Fe2+ by degrading ferritin. N-methyl-d-aspartic acid (NMDA) receptors mediate the entry of Fe2+ into the cytoplasm through a signal cascade that activates Dexras1, while FPN is involved in the excretion of Fe2+. Excess intracellular Fe2+ generate reactive oxygen species (ROS) through the Fenton reaction, ultimately leading to the accumulation of lipid peroxides. Glutathione (GSH) peroxidase 4 (GPX4), with the involvement of GSH, reduces toxic phospholipid hydroperoxides (pL-OOH) to non-toxic phospholipid alcohols (PL-OH). Interestingly, both Fe2+ and GPX4 can localize to the mitochondria. Additionally, solute carrier family 7 member 11 (SLC7A11) mediates the transport of glutamate and cystine. Pathologically, the dysfunction of the glutamate aspartate transporter (GLAST) receptor on Müller cells and astrocytes leads to the accumulation of extracellular glutamate, inhibiting system Xc− and ultimately triggering ferroptosis. Notably, intracellular ROS promotes the release of inflammatory factors through the nuclear factor kappaB (NF-κB) pathway, thereby activating microglia and Müller cells. FPN: ferroportin; PAP7: prostate-specific acid phosphatase 7; DFO: desferrioxamine; GSSG: GSH disulfide; NADPH: nicotinamide adenine dinucleotide phosphate; PUFAs: polyunsaturated fatty acids; OPA1: optic atrophy 1; MFN1/2: mitofusin 1/2; Drp1: dynamin-related protein 1; GSR: GSH reductase; RSL3: RAS-selective lethal 3; Fer-1: ferrostatin-1; GLT-1: glutamate transporter 1; IL-1β: interleukin-1 beta; TNF: tumor necrosis factor
